Pathway figure: LH/hCG-induced miR-122-mediated LHR mRNA down-regulation
Paper: miR-122 Regulates LH Receptor Expression by Activating Sterol Response Element Binding Protein in Rat Ovaries. Bindu Menon, et al. Endocrinology. 2015 Sep;156(9):3370-3380. PMC4541618, F8

Caption: Schematic model depicting the proposed signaling pathway in LH/hCG-induced miR-122-mediated LHR mRNA down-regulation. Binding of ligand to LH receptor induces activation of cAMP/PKA signaling followed by ERK1/2. This leads to an increase in the expression of miR-122, which causes the activation of SREBPs. Activated SREBPs increase the gene expression of LRBP, and the increase in translated protein is expressed as an increase in its LHR mRNA binding activity, ultimately leading to the degradation of LHR mRNA.
